MNXR168215: 23S rRNA (guanine(1835)-N(2))-methyltransferase

Reaction: guanosine(1835) in 23S rRNA + S-adenosyl-L-methionine = N(2)-methylguanosine(1835) in 23S rRNA + S-adenosyl-L-homocysteine
Not balanced or not checked.
Compounds:
- guanosine(1835) in 23S rRNA (MNXM1089978; rheaG:10217)
- S-adenosyl-L-methionine (MNXM1363767; chebi:59789), C15H23N6O5S, charge 1, SMILES C[S+](CC[C@H]([NH3+])C(=O)[O-])C[C@H]1O[C@@H](N2C=NC3=C2N=CN=C3N)[C@H](O)[C@@H]1O
- N(2)-methylguanosine(1835) in 23S rRNA (MNXM1089979; rheaG:10218)
- S-adenosyl-L-homocysteine (MNXM1102167; chebi:57856), C14H20N6O5S, charge 0, SMILES NC1=NC=NC2=C1N=CN2[C@@H]1O[C@H](CSCC[C@H]([NH3+])C(=O)[O-])[C@@H](O)[C@H]1O
EC numbers: 2.1.1.174 (23S rRNA (guanine(1835)-N(2))-methyltransferase)

The same reaction in each source database:
- Rhea 42744: guanosine(1835) in 23S rRNA + S-adenosyl-L-methionine = N(2)-methylguanosine(1835) in 23S rRNA + S-adenosyl-L-homocysteine + H(+)
